Reaction catalysed:
- 2-oxoglutarate + H(+) = succinate semialdehyde + CO2
Rhea reactions: 2-oxoglutarate + H(+) = succinate semialdehyde + CO2 (RHEA:10524)
Cofactors recorded on its proteins: Mg(2+) (13), thiamine diphosphate (13)
Pathways recorded on its proteins:
- Carbohydrate metabolism; tricarboxylic acid cycle; succinate from 2-oxoglutarate (transferase route) (13)
- Carbohydrate metabolism; tricarboxylic acid cycle; succinyl-CoA from 2-oxoglutarate (dehydrogenase route) (13)

Swiss-Prot proteins (13 in 13 organisms):
- Mycobacterium bovis (strain ATCC BAA-935 / AF2122/97): kgd (Q7U0A6)
- Mycobacterium bovis (strain BCG / Pasteur 1173P2): kgd (A1KI36)
- Mycobacterium leprae (strain TN): kgd (Q9CC97)
- Mycobacterium sp. (strain JLS): kgd (A3Q3N5)
- Mycobacterium sp. (strain KMS): kgd (A1UK81)
- Mycobacterium sp. (strain MCS): kgd (Q1B4V6)
- Mycobacterium tuberculosis (strain ATCC 25177 / H37Ra): kgd (A5U1U6)
- Mycobacterium tuberculosis (strain ATCC 25618 / H37Rv): kgd (P9WIS5)
- Mycobacterium tuberculosis (strain CDC 1551 / Oshkosh): kgd (P9WIS4)
- Mycobacterium ulcerans (strain Agy99): kgd (A0PVU7)
- Mycolicibacterium paratuberculosis (strain ATCC BAA-968 / K-10) (Mycobacterium paratuberculosis): kgd (Q73WX4)
- Mycolicibacterium smegmatis (strain ATCC 700084 / mc(2)155) (Mycobacterium smegmatis): kgd (A0R2B1)
- Mycolicibacterium vanbaalenii (strain DSM 7251 / JCM 13017 / BCRC 16820 / KCTC 9966 / NRRL B-24157 / PYR-1) (Mycobacterium vanbaalenii): kgd (A1TDK2)

This is EC 4.1.1.71, 2-oxoglutarate decarboxylase.
Other names: 2-oxoglutarate carboxy-lyase; alpha-ketoglutarate decarboxylase
Class: Lyases (EC 4.-.-.-) > Carbon-carbon lyases (EC 4.1.-.-) > Carboxy-lyases (EC 4.1.1.-)
Comments:
- Highly specific.
